methanofuran biosynththesis intermediate MF1 (cpd24808) in ModelSEED biochemistry

formula C6H9O13P2, charge -5, mass 356.0; SMILES O=C([O-])C(O)(CC(O)(CO)COP(=O)([O-])[O-])OP(=O)([O-])[O-]; InChIKey PQFGZNSCURWXJH-UHFFFAOYSA-I

MetaCyc CPD-7634

Formed in:
- H2O + Phosphoenolpyruvate + Glycerone-phosphate <=> methanofuran biosynththesis intermediate MF1 (rxn24618)
Consumed in:
- methanofuran biosynththesis intermediate MF1 => Phosphate + methanofuran biosynththesis intermediate MF2 (rxn24619)